A KEGG ortholog group

Reactions catalysed:
Rifampicin + NADH + Oxygen + H+ <=> 2-Hydroxy-2,27-secorifampicin + NAD+ + H2O (R11151)
Rifampicin + NADPH + Oxygen + H+ <=> 2-Hydroxy-2,27-secorifampicin + NADP+ + H2O (R11152)

Functional classification:
KEGG Orthology (KO) > Brite Hierarchies > Protein families: signaling and cellular processes > Antimicrobial resistance genes
Enzymes > 1. Oxidoreductases > 1.14  Acting on paired donors, with incorporation or reduction of molecular oxygen > 1.14.13  With NADH or NADPH as one donor, and incorporation of one atom of oxygen into the other donor > 1.14.13.211  this ortholog
Antimicrobial resistance genes > Gene variants > Rifamycin resistance genes > Oxygenases

This ortholog is rifampicin monooxygenase.
KEGG ortholog K21267
Symbol: iri, rox
EC: 1.14.13.211

Cross-references:
COG: COG0654

References:
Andersen SJ et al. Monooxygenase-like sequence of a Rhodococcus equi gene conferring increased resistance to rifampin by inactivating this antibiotic. Antimicrob Agents Chemother 41:218-21 (1997) PMID:8980786
Hoshino Y et al. Monooxygenation of rifampicin catalyzed by the rox gene product of Nocardia farcinica: structure elucidation, gene identification and role in drug resistance. J Antibiot (Tokyo) 63:23-8 (2010) doi:10.1038/ja.2009.116
Koteva K et al. Rox, a Rifamycin Resistance Enzyme with an Unprecedented Mechanism of Action. Cell Chem Biol 25:403-412.e5 (2018) doi:10.1016/j.chembiol.2018.01.009
